3-deoxy-D-manno-octulosonate biosynthesis in Acinetobacter baumannii (strain SDF)

Class: Carbohydrate biosynthesis

Sub-pathway: 3-deoxy-D-manno-octulosonate from D-ribulose 5-phosphate
Step 2 of 3: 2-dehydro-3-deoxyphosphooctonate aldolase, gene kdsA (ABSDF2033), UniProt B0VQI5, EC 2.5.1.55
  D-arabinose 5-phosphate + phosphoenolpyruvate + H2O = 3-deoxy-alpha-D-manno-2-octulosonate-8-phosphate + phosphate [RHEA:14053]
  Location: Cytoplasm
  Evidence for the pathway: by sequence model
